MNXR135734: L-arabinose transport via diffusion (extracellular to periplasm)

Reaction: L-arabinose (MNXM1369602) [side 1] = L-arabinose (MNXM1369602) [side 2]
Mass and charge balanced. Transport between compartments.

The same reaction in each source database:
- ModelSEED rxn08142 (L-arabinose transport via diffusion (extracellular to periplasm); ARBtex; L-arabinoase transport; L-arabinose transport via diffusion): L-Arabinose [inside] = L-Arabinose [outside]
- ModelSEED rxn09695 (L-arabinoase extracellular transport; ARAB-Lt; L-arabinoase transport; L-arabinose transport via diffusion): L-Arabinose [outside] = L-Arabinose [inside]
- VMH ARAB_Lt: L-arabinose [extracellular] => L-arabinose [cytosol]
- VMH ARAB_Ltex: L-arabinose [extracellular] => L-arabinose [periplasm]
